Curated chemical-gene interactions, Comparative Toxicogenomics Database
Organism: Mus musculus

Effects on cell and tissue processes:
- the compound affects the reaction [[[lead acetate results in increased abundance of Lead] which affects cellular calcium ion homeostasis] which results in increased abundance of Calcium], in Kidney Tubules, Collecting, Cell Line, Transformed, Intracellular Space (PMID 39153536)
- [the compound affects the reaction [[[lead acetate results in increased abundance of Lead] which affects cellular calcium ion homeostasis] which results in increased abundance of Calcium]] which results in increased secretion of Calcium Oxalate, in Kidney Tubules, Collecting, Cell Line, Transformed, Extracellular Fluid (PMID 39153536)
- Thapsigargin inhibits the reaction [[the compound affects the reaction [[[lead acetate results in increased abundance of Lead] which affects cellular calcium ion homeostasis] which results in increased abundance of Calcium]] which results in increased secretion of Calcium Oxalate], in Kidney Tubules, Collecting, Cell Line, Transformed, Extracellular Fluid (PMID 39153536)

Compound: Oxalic Acid (MeSH D019815)
